Adipose tissue: a neglected organ in the response to severe trauma?
Adipose tissue: a neglected organ in the response to severe trauma?. Lisa Wrba, et al. Cell Mol Life Sci. 2022;79(4):207. PMC8956559, F4

Posttraumatic adipocyte dysfunction. After trauma, adipocytes are exposed to pathogen-associated molecular patterns (PAMPs) and damage-associated molecular patterns (DAMPs), released locally and from neighboring damaged tissues. DAMPs, PAMPs and free fatty acids (FFA) activate receptors on the adipocyte surface, such as toll-like receptors (TLR). Thus, proinflammatory pathways as the NF-κB signaling pathway are upregulated, resulting in production and secretion of proinflammatory interleukins (IL), high mobility group box 1 protein (HMGB1), tumor necrosis factor (TNF) and procoagulant factors such as tissue factor (TF) and plasminogen activator inhibitor-1 (PAI-1). These cytokines activate immune cells, aggravating the inflammatory response. The procoagulant state facilitates thrombus formation, worsening hypoxic conditions. Thus, aerobic pathways (e.g. fatty acid (FA) oxidation) are downregulated, whereas anaerobic pathways such as glycolysis are upregulated, resulting in the generation of lactate, which is shuttled outside the cell via monocarboxylate transporter 1 (MCT-1), resulting in tissue acidosis. Hypoxia activates the hypoxia-induced 1 factor (HIF-1) pathway, upregulating glucose uptake via glucose transporter (GLUT) 1, and lactate release. Lipolysis is induced by epinephrine (E) and norepinephrine (NE) via β-receptors (βAR). After trauma, insulin sensitivity is impaired, further enhancing lipolysis and liberating FFA. By releasing complement factor D (CFD), adipocytes also activate the complement system, strengthening the posttraumatic response

Candidate Homo sapiens genes, from OCR of the figure and alias matching: CFD, TLR2, HMGB1, TNF, IL1B, TF, UCP1
